Seqential enzyme reactions for tandem ACP3-linked intermediates
Tandem Acyl Carrier Proteins in the Curacin Biosynthetic Pathway Promote Consecutive Multienzyme Reactions with a Synergistic Effect. Liangcai Gu, et al. Angew Chem Int Ed Engl. ;50(12):2795-2798. PMC3081611, F1

Seqential enzyme reactions for tandem ACP3-linked intermediates. a) The malonyl-ACP substrate undergoes a six-step modification before it is translocated to the CurF PCP. b) Proposed adenylation and condensation/cyclization steps for CurF NRPS module.
